Mesna
Homo sapiens, Comparative Toxicogenomics Database, MeSH D015080

Interactions in context:
- [Ifosfamide co-treated with Mesna] results in increased expression of AVP protein (PMID 2261371)
